A KEGG ortholog group

[Reactions catalysed]
Littorine + [Reduced NADPH---hemoprotein reductase] + Oxygen <=> Hyoscyamine aldehyde + [Oxidized NADPH---hemoprotein reductase] + 2 H2O (R12954)

[Pathways]
Tropane, piperidine and pyridine alkaloid biosynthesis (map00960)
Metabolic pathways (map01100)
Biosynthesis of secondary metabolites (map01110)

[Functional classification]
KEGG Orthology (KO) > Brite Hierarchies > Protein families: metabolism > Cytochrome P450
Enzymes > 1. Oxidoreductases > 1.14  Acting on paired donors, with incorporation or reduction of molecular oxygen > 1.14.14  With reduced flavin or flavoprotein as one donor, and incorporation of one atom of oxygen into the other donor > 1.14.14.195  this ortholog
Cytochrome P450 > Cytochrome P450, plant type > CYP80 family

The ortholog described above: littorine mutase
KEGG ortholog K25584
Symbol: CYP80F1
EC: 1.14.14.195

[References]
Li R et al. Functional genomic analysis of alkaloid biosynthesis in Hyoscyamus niger reveals a cytochrome P450 involved in littorine rearrangement. Chem Biol 13:513-20 (2006) doi:10.1016/j.chembiol.2006.03.005
